Possible Homo sapiens genes, matched automatically to the figure's text: WDTC1, ENTPD1, P2RX7

Caption: Schematic pathway of the hypothetical role of the P2X7 receptor (P2X7R) in homeostasis balance. In physiological situations, the specific localization of the P2X7R in the membrane, near finetuned adenosine triphosphate (ATP)-released structures and distant from ATP-degrading enzymes, could provide a small extracellular concentration of ATP which are not enough for the activation of the receptor. However, this activation can take place in the presence of a positive allosteric modulator (M) binding to different domains of the receptor. This will facilitate the selective flux of ions through the P2X7R channel, thus inducing a transduction pathway which could lead to a cellular homeostasis response without inducing necessarily cellular damage.
Paper: Structural and Functional Basis for Understanding the Biological Significance of P2X7 Receptor. María Ángeles Martínez-Cuesta, et al. Int J Mol Sci. 2020 Nov;21(22):8454. PMC7696479, Figure 5
Pathway figure: Schematic pathway of the hypothetical role of the P2X7 receptor (P2X7R) in homeostasis balance
